TRAV13-2 (Homo sapiens): relations recorded in Comparative Toxicogenomics Database

TRAV13-2 is affected by N-Nitrosopyrrolidine [PMID 32234424]; benzo[a]pyrene [PMID 32234424].